Neuromast hair cell development enabled by prps1a Drer
GO-CAM causal activity model. Organism: Danio rerio.

Activities:
1. activity of prps1a [mutant phenotype: PMID 40677922]
   is causally upstream of or within neuromast hair cell development [mutant phenotype: PMID 40677922]

Gene products: prps1a